# CHEK1
Type: protein
Organism: Homo sapiens
Identifier: O14757
Protein name: Serine/threonine-protein kinase Chk1

Targets:
- CHEK1 down-regulates the activity of MEK1/2 (protein family) (indirect). PMID 28138032
- CHEK1 up-regulates the activity of ASF1A by phosphorylation at Ser166. PMID 33503415
- CHEK1 up-regulates AURKB by phosphorylation at Ser331. PMID 17276342
- CHEK1 up-regulates BLM by phosphorylation at Ser646. PMID 20719863
- CHEK1 up-regulates the activity of BUB1B by phosphorylation. PMID 19778378
- CHEK1 up-regulates CDC7 by phosphorylation. PMID 20068082
- CHEK1 up-regulates the activity of CHEK1 by phosphorylation at Ser296. PMID 23068608, PMID 15707391
- CHEK1 up-regulates CLSPN by phosphorylation at Thr916. PMID 16963448
- CHEK1 up-regulates E2F3 by phosphorylation at Ser124. PMID 19917728
- CHEK1 up-regulates the activity of FANCD2 by phosphorylation at Ser331. PMID 19861535
- CHEK1 up-regulates FANCE by phosphorylation at Thr346, Ser374. PMID 17296736
- CHEK1 up-regulates the activity of FOXM1 by phosphorylation. PMID 23706767
- CHEK1 up-regulates NEK11 by phosphorylation at Ser273. PMID 19734889
- CHEK1 up-regulates the activity of PLK1 by phosphorylation at Thr210, Ser137. PMID 34197606
- CHEK1 up-regulates RAD51 by phosphorylation at Thr309. PMID 15665856
- CHEK1 up-regulates the activity of RAD9A by phosphorylation. PMID 26658951
- CHEK1 up-regulates the activity of RB1 by phosphorylation at Ser612. PMID 17380128
- CHEK1 up-regulates the activity of RELA by phosphorylation at Thr505. PMID 15775976
- CHEK1 up-regulates the activity of RHOB by phosphorylation at Thr173, Thr175. PMID 30297842
- CHEK1 up-regulates the activity of SRC by phosphorylation at Ser51. PMID 29954829
- CHEK1 up-regulates the activity of TP53 by phosphorylation at Ser378, Thr387, Thr18, Ser366, Ser20, Ser15, Ser37. PMID 15659650
- CHEK1 up-regulates TP73 by phosphorylation at Ser47. PMID 14585975
- CHEK1 up-regulates the activity of TRIM28 by phosphorylation at Ser473. PMID 21851590
- CHEK1 up-regulates WEE1 by phosphorylation. PMID 20068082
- CHEK1 up-regulates the activity of WEE1 by phosphorylation at Ser642. PMID 28396830
- CHEK1 down-regulates the activity of BAD by phosphorylation. PMID 15736430
- CHEK1 destabilizes BLM by phosphorylation at Thr182. PMID 26028025
- CHEK1 down-regulates CDC25A by phosphorylation at Ser178, Ser76, Ser279, Ser293, Thr507, Ser124. PMID 20068082
- CHEK1 down-regulates the activity of CDC25B by phosphorylation at Ser230. PMID 17003105
- CHEK1 destabilizes CDC25C by phosphorylation at Ser216. PMID 20068082
- CHEK1 down-regulates the activity of CDH1 by phosphorylation. PMID 32345958
- CHEK1 destabilizes CDKN1A by phosphorylation at Ser146, Thr145. PMID 25486478
- CHEK1 down-regulates the activity of DIAPH1 by phosphorylation. PMID 28697335
- CHEK1 down-regulates the activity of E2F6 by phosphorylation at Ser12, Ser52. PMID 23954429
- CHEK1 down-regulates the activity of E2F7 by phosphorylation. PMID 29363506
- CHEK1 down-regulates the activity of E2F8 by phosphorylation. PMID 29363506
- CHEK1 down-regulates the activity of ERRFI1 by phosphorylation at Ser251. PMID 22505024
- CHEK1 down-regulates the activity of H3-3A by phosphorylation at Thr12. PMID 18243098
- CHEK1 down-regulates the activity of Histone H3 (protein family) by phosphorylation. PMID 18243098
- CHEK1 destabilizes MAP4 by phosphorylation at Thr521. PMID 36991467
- CHEK1 destabilizes MDM4 by phosphorylation at Ser367. PMID 18356162
- CHEK1 down-regulates the activity of MDM4 by phosphorylation at Ser342. PMID 16163388
- CHEK1 down-regulates the activity of NEK6 by phosphorylation. PMID 18728393
- CHEK1 down-regulates NFKB1 by phosphorylation at Ser328. PMID 22152481
- CHEK1 down-regulates the activity of PABIR1 by phosphorylation at Ser37. PMID 33108758
- CHEK1 down-regulates the activity of PLK1 by phosphorylation at Ser529, Thr539. PMID 37596441
- CHEK1 destabilizes PPP1R12A by phosphorylation at Ser20. PMID 29262732
- CHEK1 down-regulates the activity of SETMAR by phosphorylation at Ser508. PMID 25024738
- CHEK1 down-regulates SYK by phosphorylation at Ser295. PMID 22585575
- CHEK1 down-regulates the activity of TICRR by phosphorylation. PMID 25557548
- CHEK1 down-regulates TLK1 by phosphorylation at Ser743. PMID 12660173
- CHEK1 down-regulates the activity of TLK2 by phosphorylation at Ser750. PMID 12955071
- CHEK1 acts, with unknown effect, on RASSF1 by phosphorylation at Ser188. PMID 24197116
- CHEK1 acts, with unknown effect, on SNCB by phosphorylation at Tyr127. PMID 21699177